EC 6.3.1.11: glutamate-putrescine ligase (BRENDA)
Reaction: ATP + L-glutamate + putrescine = ADP + phosphate + gamma-L-glutamylputrescine
Class: Ligases > Forming carbon-nitrogen bonds > Acid—ammonia (or amine) ligases (amide synthases)
Synonyms: gamma-Glu-Put synthetase, gamma-glutamylputrescine synthetase, PuuA, YcjK
BRENDA pathways: polyamine pathway
KEGG pathways: Arginine and proline metabolism
MetaCyc pathways: putrescine degradation II

Protein in Escherichia coli K-12: gene puuA [Kurihara 2008]
Natural substrates and products in Escherichia coli K-12: ATP + L-glutamate + putrescine -> ADP + phosphate + gamma-L-glutamylputrescine (the enzyme catalyzes the gamma-glutamylation of putrescine, the first step in a different putrescine utilization pathway involving gamma-glutamylated intermediates, the Puu pathway, in Escherichia coli, overview. The intracellular concentration of putrescine is probably optimized by PuuA transcriptionally and posttranslationally and excess putrescine is converted to a nutrient source by the Puu pathway, regulation, overview) [Kurihara 2008]; intracellular polyamine profile of various strains relevant to puuA, overview [Kurihara 2008]
Substrates and products in Escherichia coli K-12: ATP + L-glutamate + putrescine -> ADP + phosphate + gamma-L-glutamylputrescine (PuuA exhibits the highest activity for putrescine, which has four carbon atoms, and activity drops when the methylene chain of diamine is longer or shorter than C4) [Kurihara 2008]; when any one of the substrates and a cofactor , i.e. putrescine, glutamate, ATP, and the metal ion, are omitted from the reaction mixture, gamma-Glu-Put is not formed [Kurihara 2008]
Cofactors in Escherichia coli K-12: ATP (dependent on) [Kurihara 2008]
Metals and ions in Escherichia coli K-12: Mg2+ (required, optimal at 25 mM) [Kurihara 2008]; Mn2+ (can substitute Mg2+) [Kurihara 2008]
Activators (+) in Escherichia coli K-12: The transcription of puuA is induced by putrescine, deletion of gene puuR leads to overexpression of puuA [Kurihara 2008]
KM in Escherichia coli K-12: 2.07 mM for L-glutamate (pH 8.0 37°C, recombinant enzyme) [Kurihara 2008]; 2.35 mM for ATP (pH 8.0 37°C, recombinant enzyme) [Kurihara 2008]; 44.6 mM for putrescine (pH 8.0 37°C, recombinant enzyme) [Kurihara 2008]
kcat in Escherichia coli K-12: 5.94 s-1 for putrescine (pH 8.0 37°C, recombinant enzyme) [Kurihara 2008]
Specific activity in Escherichia coli K-12: 12.7 µmol/min/mg (purified recombinant enzyme) [Kurihara 2008]
Variants in Escherichia coli K-12: H269N (site-directed mutagenesis, the mutant shows 3% activity compared to the wild-type enzyme, the mutant also shows increased susceptibility to proteolytic degradation) [Kurihara 2008]; H269N/R344Q (site-directed mutagenesis, the mutant shows 0.1% activity compared to the wild-type enzyme, the mutant also shows increased susceptibility to proteolytic degradation) [Kurihara 2008]; H282N (site-directed mutagenesis, the mutant shows 9% activity compared to the wild-type enzyme) [Kurihara 2008]; H282N/R357Q (site-directed mutagenesis, the mutant shows 0.05% activity compared to the wild-type enzyme) [Kurihara 2008]; deletion of the puu gene cluster, puuA deletion mutants cannot grow on minimal medium with putrescine as the sole source of nitrogen, phenotypes, overview [Kurihara 2008]; R357Q (site-directed mutagenesis, the mutant shows 3% activity compared to the wild-type enzyme) [Kurihara 2008]
Subunits in Escherichia coli K-12: dodecamer (12 * 53000, recombinant enzyme, SDS-PAGE) [Kurihara 2008]
Molecular weight in Escherichia coli K-12: 53000 Da (12 * 53000, recombinant enzyme, SDS-PAGE) [Kurihara 2008]; 630000 Da (recombinant enzyme, gel filtration) [Kurihara 2008]
pH optimum in Escherichia coli K-12: 9 [Kurihara 2008]
Temperature optimum in Escherichia coli K-12: 37 °C (assay at) [Kurihara 2008]
Cloning in Escherichia coli K-12: gene puuA, expression analysis, expression of untagged enzyme [Kurihara 2008]
Purification in Escherichia coli K-12: recombinant untagged enzyme by ammonium sulfate fractionation and adsorption chromatography [Kurihara 2008]
Names used in Escherichia coli K-12: gamma-glutamylputrescine synthetase [Kurihara 2008]; PuuA [Kurihara 2008]

Protein in Escherichia coli: K-12 [Kurihara 2005]
Natural substrates and products in Escherichia coli: ATP + glutamate + putrescine -> ADP + phosphate + gamma-L-glutamylputrescine (the enzyme is involved in a putrescine utilization pathway) [Kurihara 2005]
Substrates and products in Escherichia coli: ATP + L-glutamate + putrescine -> ADP + phosphate + gamma-L-glutamylputrescine [Kurihara 2005]
Metals and ions in Escherichia coli: Mg2+ (required) [Kurihara 2005]
Names used in Escherichia coli: gamma-Glu-Put synthetase [Kurihara 2005]; gamma-glutamylputrescine synthetase [Kurihara 2005]; YcjK [Kurihara 2005]

References:
[Kurihara 2005] Kurihara, S.; Oda, S.; Kato, K.; Kim, H.G.; Koyanagi, T.; Kumagai, H.; Suzuki, H. A novel putrescine utilization pathway involves gamma-glutamylated intermediates of Escherichia coli K-12 (2005), J. Biol. Chem., 280, 4602-4608.
[Kurihara 2008] Kurihara, S.; Oda, S.; Tsuboi, Y.; Kim, H.G.; Oshida, M.; Kumagai, H.; Suzuki, H. gamma-Glutamylputrescine synthetase in the putrescine utilization pathway of Escherichia coli K-12 (2008), J. Biol. Chem., 283, 19981-19990.